Ortholog: FAS-associated factor 2
KEGG ortholog K18726
Symbol: FAF2, UBXD8

Functional classification:
  KEGG Orthology (KO) > Brite Hierarchies > Protein families: genetic information processing > Messenger RNA biogenesis
  Messenger RNA biogenesis > Eukaryotic type > mRNA surveillance and transport factors > Transport factors > Ran-mediated transport factors

Genes in model organisms:
  Homo sapiens (human): FAF2
  Mus musculus (house mouse): Faf2
  Drosophila melanogaster (fruit fly): Faf2
  Caenorhabditis elegans (nematode): H40L08.1
  Saccharomyces cerevisiae (budding yeast): UBX3
  Arabidopsis thaliana (thale cress): AT4G10790
  Rattus norvegicus (rat): Faf2
  Danio rerio (zebrafish): faf2
  Schizosaccharomyces pombe (fission yeast): dsc5
  Oryza sativa japonica (Japanese rice): 4349139

References:
  Zhou HL et al. The p97-UBXD8 complex destabilizes mRNA by promoting release of ubiquitinated HuR from mRNP. Genes Dev 27:1046-58 (2013) doi:10.1101/gad.215681.113
